PHYH (Homo sapiens): relations recorded in HumanCyc
These relations were computed from reaction records, so a cited paper may support only one of the underlying steps.

PHYH catalyses a step that follows the step catalysed by ABAT [PMID 8954107, 9565335, 10767344, 21683154]; D2HGDH [PMID 8954107, 9565335, 10767344, 15070399, 21683154]; GOT1 [PMID 7460273, 8954107, 9565335, 10767344, 21683154, 27827456]; GOT1L1 [PMID 8954107, 9565335, 10767344, 21683154]; GPT [PMID 1931970, 8954107, 9565335, 10767344, 21683154]; GPT2 [PMID 8954107, 9565335, 10767344, 11863375, 21683154]; IDH1 [PMID 8954107, 9326940, 9565335, 9866202, 10521434, 10767344 and 5 more]; IDH2 [PMID 11969, 8954107, 9326940, 9565335, 9866202, 10767344 and 2 more]; L2HGDH [PMID 8954107, 9565335, 10767344, 21683154]; PECR [PMID 9565335, 10811639, 11555634, 15866875, 16186124, 16546181 and 2 more]; PSAT1 [PMID 8954107, 9565335, 10767344, 12633500, 21683154].
PHYH controls consumption of phytanoyl-CoA [PMID 9565335, 11555634, 16186124].
PHYH controls production of 2-hydroxyphytanoyl-CoA(4-) [PMID 8954107, 9326940, 9565335].